# STRASSER_ELF1_23_UP

Organism: Arabidopsis thaliana
Source: PlantGSEA

Up-regulated in elf1_23 (Table S3 PubmedID:19187043)

Plants regulate their time to flowering by gathering information from the environment. Photoperiod and temperature are among the most important environmental variables. Sub-optimal, but not near-freezing, temperatures regulate flowering through the thermosensory pathway, which overlaps with the autonomous pathway. Here we show that ambient temperature regulates flowering by two genetically distinguishable pathways, one requiring TFL1 and another requiring ELF3. The delay in flowering time observed at lower temperatures was partially suppressed in single elf3 and tfl1 mutants, whereas double elf3 tfl1 mutants were insensitive to temperature. tfl1 mutations abolished the temperature response in cryptochrome mutants that are deficient in photoperiod perception, but not in phyB mutants, which have a constitutive photoperiodic response. In contrast to tfl1, elf3 mutations were able to suppress the temperature response in phyB mutants, but not in cryptochrome mutants. Gene expression profiles revealed that the tfl1 and elf3 effects are due to the activation of different sets of genes, and identified CCA1 and SOC1/AGL20 as being important cross-talk points. Finally, genome-wide gene expression analysis strongly suggests a general and complementary role for ELF3 and TFL1 in temperature signalling

Genes (57):
- AGL20 (AGAMOUS-like 20)
- AT1G01725 (adenylosuccinate synthetase)
- AT1G03290 (ELKS/Rab6-interacting/CAST family protein)
- AT1G12320 (ankyrin repeat/KH domain protein (DUF1442))
- AT1G19310 (RING/U-box superfamily protein)
- AT1G23130 (Polyketide cyclase/dehydrase and lipid transport superfamily protein)
- AT1G33970 (P-loop containing nucleoside triphosphate hydrolases superfamily protein)
- AT1G65690 (Late embryogenesis abundant (LEA) hydroxyproline-rich glycoprotein family)
- AT1G67920 (uncharacterized protein)
- AT1G69610 (zinc finger FYVE domain protein, putative (DUF1666))
- AT1G70810 (Calcium-dependent lipid-binding (CaLB domain) family protein)
- AT1G70820 (phosphoglucomutase, putative / glucose phosphomutase)
- AT1G73480 (alpha/beta-Hydrolases superfamily protein)
- AT1G78550 (2-oxoglutarate (2OG) and Fe(II)-dependent oxygenase superfamily protein)
- AT2G38300 (myb-like HTH transcriptional regulator family protein)
- AT2G40270 (Protein kinase family protein)
- AT2G46690 (SAUR-like auxin-responsive protein family)
- AT3G05170 (Phosphoglycerate mutase family protein)
- AT3G12320 (uncharacterized protein)
- AT3G15810 (LURP-one-like protein (DUF567))
- AT3G18170 (Glycosyltransferase family 61 protein)
- AT3G60520 (zinc ion-binding protein)
- AT4G09890 (mediator of RNA polymerase II transcription subunit, putative (DUF3511))
- AT4G18280 (glycine-rich cell wall protein-like protein)
- AT4G23493 (uncharacterized protein)
- AT4G30460 (glycine-rich protein)
- AT4G37180 (Homeodomain-like superfamily protein)
- AT5G02180 (Transmembrane amino acid transporter family protein)
- AT5G03660 (transcriptional activator (DUF662))
- AT5G37070 (hypothetical protein (Protein of unknown function, DUF538))
- AT5G53330 (Ubiquitin-associated/translation elongation factor EF1B protein)
- AT5G57340 (ras guanine nucleotide exchange factor Q-like protein)
- AT5G64170 (dentin sialophosphoprotein-like protein)
- ATSBT5.2 (Subtilisin-like serine endopeptidase family protein)
- CDF3 (cycling DOF factor 3)
- CIPK20 (CBL-interacting protein kinase 20)
- CIPK21 (CBL-interacting protein kinase 21)
- CKB1 (casein kinase II beta chain 1)
- CRL1 (NAD(P)-binding Rossmann-fold superfamily protein)
- CYP71B26 (cytochrome P450, family 71, subfamily B, polypeptide 26)
- CYP94B1 (cytochrome P450, family 94, subfamily B, polypeptide 1)
- CYSA (cystatin A)
- GBF4 (G-box binding factor 4)
- IAA1 (indole-3-acetic acid inducible)
- JAZ6 (jasmonate-zim-domain protein 6)
- KNAT3 (homeobox protein knotted-1-like 3)
- MBF1C (multiprotein bridging factor 1C)
- NAC069 (NAC domain containing protein 69)
- NUDT8 (nudix hydrolase homolog 8)
- PIFI (post-illumination chlorophyll fluorescence increase)
- PRE1 (basic helix-loop-helix (bHLH) DNA-binding family protein)
- PROPEP5 (elicitor peptide 5 precursor)
- PRR7 (pseudo-response regulator 7)
- SEP4 (K-box region and MADS-box transcription factor family protein)
- SIP4 (SOS3-interacting protein 4)
- SR1 (serine/threonine protein kinase 1)
- SULTR3;1 (sulfate transporter 3;1)

Authors: Liming Lai and Xijin Ge
Collection: Literature
